Reaction: 1,2-Diacyl-sn-glycerol(20:5(5Z,8Z,11Z,14Z,17Z)/18:3(6Z,9Z,12Z)) (MNXM1091572) + phosphate (MNXM9) = 1-5,8,11,14,17-eicosapentaenoyl-2-6,9,12-octadecatrienoyl-sn-glycerol-3-phosphate (MNXM1093579) + H2O (WATER)
Not balanced or not checked.

The same reaction in each source database:
- BiGG: Phosphate + 1,2-Diacyl-sn-glycerol(20:5(5Z,8Z,11Z,14Z,17Z)/18:3(6Z,9Z,12Z)) = H2O H2O + 1-5,8,11,14,17-eicosapentaenoyl-2-6,9,12-octadecatrienoyl-sn-glycerol-3-phosphate

Names: Phosphatidate phosphatase(20:5(5Z,8Z,11Z,14Z,17Z)/18:3(6Z,9Z,12Z))

Source identifiers: BiGG PAPA_EPA_GLNA_c
MetaNetX MNXR160242
